# Targets of CRZ1

Organism: Saccharomyces cerevisiae S288C
Source: Saccharomyces Genome Database

Targets (20):
- YNCB0013W (tQ(UUG)B), tRNA-Gln: microarray RNA expression level
- RCR1 (YBR005W), Rcr1p: microarray RNA expression level
- PHO89 (YBR296C), Pho89p: microarray RNA expression level
- HSP30 (YCR021C), Hsp30p: microarray RNA expression level
- TPO2 (YGR138C), spermine transporter: microarray RNA expression level
- BTN2 (YGR142W), Btn2p: microarray RNA expression level
- AIM17 (YHL021C), Aim17p: microarray RNA expression level
- CUP1-1 (YHR053C), metallothionein CUP1-1: microarray RNA expression level
- YLR162W, uncharacterized protein: microarray RNA expression level
- RRT15 (YLR162W-A), Rrt15p: microarray RNA expression level
- NCW2 (YLR194C), Ncw2p: microarray RNA expression level
- ADI1 (YMR009W), acireductone dioxygenase (Ni2+-requiring): microarray RNA expression level
- YMR316C-A, uncharacterized protein: microarray RNA expression level
- DIA1 (YMR316W), Dia1p: microarray RNA expression level
- YOL014W, uncharacterized protein: microarray RNA expression level
- CMK2 (YOL016C), calmodulin-dependent protein kinase CMK2: microarray RNA expression level
- TMC1 (YOR052C), Tmc1p: microarray RNA expression level
- RCN2 (YOR220W), Rcn2p: microarray RNA expression level
- YOR385W, uncharacterized protein: microarray RNA expression level
- CIP1 (YPL014W), Cip1p: microarray RNA expression level

Regulator gene: YNL027W, DNA-binding transcription factor CRZ1
